# (GlcN)2 (LIdoA)1 (S)4
KEGG glycan G07795

Properties:
* Mass: 836.7
* Composition: (GlcN)2 (LIdoA)1 (S)4
